iJB785: Cofactor biosynthesis: Riboflavin biosynthesis
Organism: Synechococcus elongatus PCC 7942
11 reactions and 9 genes.

1. GTP cyclohydrolase II (GTPCII)
   GTP + 3 H2O => 2 5 Diamino 6 hydroxy 4 5 phosphoribosylamino pyrimidine + Formate + 2 H+ + Diphosphate  (cytosol)
   Genes: SYNPCC7942_RS07325
   MetaNetX MNXR100454

2. Diaminohydroxyphosphoribosylaminopyrimidine deaminase (DHPPDA)
   2 5 Diamino 6 hydroxy 4 5 phosphoribosylamino pyrimidine + H2O + H+ => 5-Amino-6-(5'-phosphoribosylamino)uracil + Ammonium  (cytosol)
   Genes: SYNPCC7942_RS01030
   MetaNetX MNXR97430

3. 5-amino-6-(5-phosphoribosylamino)uracil reductase (APRAUR), EC 1.1.1.193
   5-Amino-6-(5'-phosphoribosylamino)uracil + H+ + NADPH => 5-Amino-6-(5'-phosphoribitylamino)uracil + NADP+  (cytosol)
   Rhea 17848, 17846; KEGG R03458; MetaNetX MNXR95898

4. Pyrimidine phosphatase (PMDPHT), EC 3.1.3.104, 3.1.3.-
   5-Amino-6-(5'-phosphoribitylamino)uracil + H2O <=> 4-(1-D-Ribitylamino)-5-aminouracil + Phosphate  (cytosol)
   Genes: SYNPCC7942_RS05155
   Rhea 25197, 25200; KEGG R07280; MetaNetX MNXR96145

5. Riboflavin synthase (RBFSa), EC 2.5.1.9, 2.5.1.78
   4-(1-D-Ribitylamino)-5-aminouracil + 3,4-dihydroxy-2-butanone 4-phosphate => 6,7-Dimethyl-8-(1-D-ribityl)lumazine + 2 H2O + Phosphate  (cytosol)
   Genes: SYNPCC7942_RS11395
   KEGG R04457; MetaNetX MNXR97501

6. Riboflavin synthase (RBFSb_1)
   2 6,7-Dimethyl-8-(1-D-ribityl)lumazine => 4-(1-D-Ribitylamino)-5-aminouracil + H+ + Riboflavin C17H20N4O6  (cytosol)
   Genes: SYNPCC7942_RS08285

7. Riboflavin kinase (RBFK), EC 2.7.1.26
   ATP + Riboflavin C17H20N4O6 => ADP + FMN C17H19N4O9P + H+  (cytosol)
   Genes: SYNPCC7942_RS02505
   Rhea 14360, 14359; KEGG R00549; MetaNetX MNXR103429

8. ATP:FMN adenylyltransferase (AFAT), EC 2.7.7.2
   ATP + FMN C17H19N4O9P + 2 H+ => FAD + Diphosphate  (cytosol)
   Genes: SYNPCC7942_RS02505
   Rhea 17239, 17240; KEGG R00161; MetaNetX MNXR95501

9. FMN reductase NADPH dependent (FMNRy_1)
   FMN C17H19N4O9P + 2 H+ + NADPH => Reduced FMN + NADP+  (cytosol)
   Genes: SYNPCC7942_RS02765

10. 5,6-dimethylbenzimidazole synthase (DMBZIDS2)
   Reduced FMN + H+ + NADH + O2 => Dialurate + 5,6-Dimethylbenzimidazole + D-Erythrose 4-phosphate + H2O + NAD+  (cytosol)
   Genes: SYNPCC7942_RS10185 or SYNPCC7942_RS08460

11. 3,4-Dihydroxy-2-butanone-4-phosphate synthase (DB4PS), EC 4.1.99.12
   D-Ribulose 5-phosphate => 3,4-dihydroxy-2-butanone 4-phosphate + Formate + H+  (cytosol)
   Genes: SYNPCC7942_RS07325
   KEGG R07281; MetaNetX MNXR97178